Curated chemical-gene interactions, Comparative Toxicogenomics Database
Organism: Rattus norvegicus

The compound results in increased expression of mRNA:
- Mpz (PMID 16787508)

Interactions in context:
- AKR1C18 protein results in increased chemical synthesis of the compound (PMID 8172618)
- the compound inhibits the reaction [Docetaxel results in decreased expression of MAL mRNA] (PMID 19335538)
- the compound inhibits the reaction [Docetaxel results in decreased expression of MBP mRNA] (PMID 19335538)
- the compound inhibits the reaction [Streptozocin results in decreased expression of MBP mRNA] (PMID 20349157)
- the compound inhibits the reaction [Docetaxel results in decreased expression of MPZ mRNA] (PMID 19335538)
- the compound inhibits the reaction [Streptozocin results in decreased expression of MPZ mRNA] (PMID 17187935)
- the compound inhibits the reaction [Docetaxel results in decreased expression of PMP22 mRNA] (PMID 19335538)

Compound: 20-alpha-Dihydroprogesterone (MeSH D004092)
